Rbpj (MGI:MGI:96522)
GO-CAM causal activity model. Organism: Mus musculus.

Annotated activities:
- Rbpj has DNA binding [sequence orthology: PMID 11741889]
- Rbpj has DNA-binding transcription activator activity, RNA polymerase II-specific [sequence orthology: PMID 18663143]
- Rbpj has RNA polymerase II cis-regulatory region sequence-specific DNA binding [direct assay: PMID 17658279]
- Rbpj has chromatin binding; input Prdm13 [direct assay: PMID 23639443]
- Rbpj has chromatin binding; input Prop1 [direct assay: PMID 17015435]
- Rbpj has chromatin binding; input Hes1 [direct assay: PMID 17015435]
- Rbpj has chromatin binding; input Rbpj [direct assay: PMID 23571214]
- Rbpj acts causally upstream of or within keratinocyte differentiation (occurs in epidermis spinous layer; results in acquisition of features of keratinocyte) [mutant phenotype: PMID 17079689]
- Rbpj acts causally upstream of or within pituitary gland development (results in development of adenohypophysis) [mutant phenotype: PMID 17015435]
- Rbpj acts causally upstream of or within club cell differentiation (occurs in left lung epithelium) [mutant phenotype: PMID 22797898]
- Rbpj acts causally upstream of or within artery morphogenesis [mutant phenotype: PMID 23117660]
- Rbpj acts causally upstream of or within sebaceous gland development (results in development of pilosebaceous gland) [mutant phenotype: PMID 17079689]
- Rbpj acts causally upstream of or within defense response to bacterium [mutant phenotype: PMID 11967543]
- Rbpj acts causally upstream of or within epithelial to mesenchymal transition (occurs in bulbus cordis caudal half endocardial lining) [mutant phenotype: PMID 14701881]
- Rbpj acts causally upstream of or within heart development (results in development of endocardial cushion) [mutant phenotype: PMID 14701881]
- Rbpj acts causally upstream of or within epidermal cell fate specification (occurs in epidermis spinous layer; results in specification of keratinocyte) [mutant phenotype: PMID 17079689]
- Rbpj acts causally upstream of or within inflammatory response to antigenic stimulus [mutant phenotype: PMID 17658279]
- Rbpj acts causally upstream of or within positive regulation of transcription of Notch receptor target [genetic interaction: PMID 12794108]
- Rbpj acts causally upstream of or within myeloid dendritic cell differentiation [mutant phenotype: PMID 23913046]
- Rbpj acts causally upstream of or within hair follicle maturation (results in maturation of hair inner root sheath) [mutant phenotype: PMID 17079689]
- Rbpj acts causally upstream of or within regulation of gene expression (input Hes5) [mutant phenotype: PMID 9102301]
- Rbpj acts causally upstream of or within negative regulation of cell differentiation (occurs in pancreas) [mutant phenotype: PMID 10476967]
- Rbpj acts causally upstream of or within neuron differentiation (occurs in embryo; results in acquisition of features of neuron) [mutant phenotype: PMID 9102301]
- Rbpj acts causally upstream of or within interleukin-4 production [mutant phenotype: PMID 17658279]
- Rbpj acts causally upstream of or within Notch signaling pathway (occurs in Sertoli cell) [genetic interaction: PMID 25406395]
- Rbpj acts causally upstream of or within hair follicle maturation (results in maturation of hair shaft) [mutant phenotype: PMID 17079689]
- Rbpj acts causally upstream of or within angiogenesis [mutant phenotype: PMID 15466160]
- Rbpj acts causally upstream of or within negative regulation of cell differentiation (occurs in adenohypophysis pars intermedia) [mutant phenotype: PMID 17015435]
- Rbpj acts causally upstream of or within regulation of gene expression (input Ascl1) [mutant phenotype: PMID 9102301]
- Rbpj acts causally upstream of or within secondary heart field specification [mutant phenotype: PMID 22711842]
- Rbpj acts causally upstream of or within positive regulation of DNA-templated transcription [sequence orthology: PMID 11741889]
- Rbpj acts causally upstream of or within positive regulation of canonical Wnt signaling pathway (part of cardiac muscle cell fate commitment) [mutant phenotype: PMID 22711842]
- Rbpj acts causally upstream of or within club cell differentiation (occurs in right lung epithelium) [mutant phenotype: PMID 22797898]
- Rbpj acts causally upstream of or within regulation of cell population proliferation [genetic interaction: PMID 25406395]
- Rbpj acts causally upstream of or within positive regulation of gene expression [mutant phenotype: PMID 23117660]
- Rbpj acts causally upstream of or within cell fate commitment (occurs in adenohypophysis) [mutant phenotype: PMID 17015435]
- Rbpj acts causally upstream of or within negative regulation of DNA-templated transcription [direct assay: PMID 9111338]
- Rbpj acts causally upstream of or within auditory receptor cell fate commitment (results in commitment to cochlear inner hair cell) [mutant phenotype: PMID 19154718]
- Rbpj acts causally upstream of or within Notch signaling pathway (occurs in retina) [mutant phenotype: PMID 19124651]
- Rbpj acts causally upstream of or within somatic stem cell population maintenance (occurs in stomach) [mutant phenotype: PMID 21402740]
- Rbpj acts causally upstream of or within epithelial to mesenchymal transition (occurs in endocardial cushion) [mutant phenotype: PMID 14701881]
- Rbpj acts causally upstream of or within negative regulation of cell population proliferation [mutant phenotype: PMID 17079689]
- Rbpj acts causally upstream of or within somitogenesis [mutant phenotype: PMID 19779553]
- Rbpj acts causally upstream of or within Notch signaling pathway [mutant phenotype: PMID 19154718]
- Rbpj acts causally upstream of or within humoral immune response [mutant phenotype: PMID 17658279]
- Rbpj acts causally upstream of or within hemopoiesis (results in development of embryo) [mutant phenotype: PMID 15689374]
- Rbpj acts causally upstream of or within regulation of transcription by RNA polymerase II (input Gata2) [genetic interaction: PMID 15689374]
- Rbpj acts causally upstream of or within regulation of timing of cell differentiation (occurs in adenohypophysis) [mutant phenotype: PMID 17015435]
- Rbpj acts causally upstream of or within positive regulation of cell population proliferation [genetic interaction: PMID 15509736]
- Rbpj acts causally upstream of or within B cell differentiation [mutant phenotype: PMID 11967543]
- Rbpj has protein binding; input Notch4 [physical interaction: PMID 9111338]
- Rbpj has protein binding; input Notch2 [physical interaction: PMID 9111338]
- Rbpj has protein binding; input Kdm1a [physical interaction: PMID 17392792]
- Rbpj has protein binding; input Notch3 [physical interaction: PMID 9111338]
- Rbpj has protein binding; input Rbm15 [physical interaction: PMID 17283045]
- Rbpj has protein binding; input Notch1 [physical interaction: PMID 9111338]
- Rbpj has sequence-specific DNA binding [direct assay: PMID 17938243]
Other statements:
- Rbpj (located in nucleus (part of embryo)) [direct assay: PMID 9102301]
- Rbpj (located in nucleus (part of epidermis)) [direct assay: PMID 17079689]
- Rbpj (located in nucleus) [sequence orthology: PMID 11741889]
- Rbpj (part of transcription regulator complex) [direct assay: PMID 17938243]